Organism: Homo sapiens
Source: DIANA-TarBase

Experimentally supported targets (10):
ARL5B, ISG20L2, LBR, LIF, LIMD1, NFIX, PCBP1, PNN, SERINC1, SNAI2

microRNA: hsa-miR-614
